MNXR207296: reaction in the MetaNetX namespace

Reaction: hydrogencarbonate (MNXM1094693) [side 1] + prostaglandin-c2 (MNXM1560467) [side 2] + glutathione (MNXM490899) [side 1] = hydrogencarbonate (MNXM1094693) [side 2] + prostaglandin-c2 (MNXM1560467) [side 1] + glutathione (MNXM490899) [side 2]
Mass and charge balanced. Transport between compartments.

The same reaction in each source database:
- VMH r2324: Bicarbonate [cytosol] + Reduced glutathione [cytosol] + prostaglandin-c2 [extracellular] => Bicarbonate [extracellular] + Reduced glutathione [extracellular] + prostaglandin-c2 [cytosol]
